andilesin B (cpd31574) in ModelSEED biochemistry

formula C25H30O5, charge 0, mass 410.509; SMILES CC1(C)OC(=O)C=C[C@@]2(C)[C@H]1CC[C@@]13C[C@@]4(C)C=C5C(=O)OC[C@]51[C@](C)(C[C@@H]23)C4=O; InChIKey KGCUDIJFRQOVLG-BPWVRQRASA-N

MetaCyc CPD-17341

Formed in:
- acetyl-andilesin A => Acetate + H+ + andilesin B (rxn43605)
Consumed in:
- Donor-H2 + andilesin B <=> Acceptor + andilesin C (rxn40569, EC 1.1.99.-)